Transferred to 2.4.3.6
EC 2.4.99.6
Class: Transferases > Glycosyltransferases > Transferring other glycosyl groups

## Comment
* Transferred entry: N-acetyllactosaminide alpha-2,3-sialyltransferase. Now EC 2.4.3.6, N-acetyllactosaminide alpha-2,3-sialyltransferase

## History
* EC 2.4.99.6 created 1984, modified 1986 (EC 2.4.99.10 created 1986, incorporated 2017), deleted 2022
